Increased, Intracellular Calcium overload leads to Increase, Oxidative Stress
Key event relationship 3248, AOP-Wiki
Upstream event: Increased, Intracellular Calcium overload
Downstream event: Increase, Oxidative Stress

Part of:
- Binding and activation of GPER leading to learning and memory impairments (AOP 535)